MNXR101003: L-alanine-D-glutamate exchange

Reaction: L-alanyl-D-glutamate [side 1] = L-alanyl-D-glutamate [side 2]
Mass and charge balanced. Transport between compartments.
Compounds:
- L-alanyl-D-glutamate (MNXM3630; chebi:61395), C8H13N2O5, charge -1, SMILES C[C@H]([NH3+])C(=O)N[C@H](CCC(=O)[O-])C(=O)[O-]

The same reaction in each source database:
- BiGG EX_LalaDglu_e (L-alanine-D-glutamate exchange): L-alanine-D-glutamate [model boundary] = L-alanine-D-glutamate [extracellular]
- BiGG LALADGLUtex (L-alanyl-D-glutamate transport via diffusion (extracellular to periplasm)): L-alanine-D-glutamate [periplasm] = L-alanine-D-glutamate [extracellular]
- Rhea 35127: L-alanyl-D-glutamate(out) = L-alanyl-D-glutamate(in)
